Cyclophosphamide (part 2 of 2)
Homo sapiens, Comparative Toxicogenomics Database, MeSH D003520

- KIF3A mRNA affects the susceptibility to [Paclitaxel co-treated with Fluorouracil co-treated with Doxorubicin co-treated with Cyclophosphamide] (PMID 16896004)
- KLF4 results in decreased susceptibility to Cyclophosphamide (PMID 21833590)
- KLF5 protein affects the susceptibility to Cyclophosphamide (PMID 16217747)
- LDHB protein affects the susceptibility to Cyclophosphamide (PMID 16217747)
- [Cladribine co-treated with Cyclophosphamide co-treated with Mitoxantrone] results in decreased expression of LMNB1 protein (PMID 15582267)
- [Cladribine co-treated with Cyclophosphamide] results in decreased expression of LMNB1 protein (PMID 15582267)
- MAGED1 protein affects the susceptibility to Cyclophosphamide (PMID 16217747)
- MAGED4B protein affects the susceptibility to Cyclophosphamide (PMID 16217747)
- [Doxorubicin co-treated with Cyclophosphamide] affects the expression of MAPK14 mRNA (PMID 16322899)
- MAPT mRNA affects the susceptibility to [Paclitaxel co-treated with Fluorouracil co-treated with Doxorubicin co-treated with Cyclophosphamide] (PMID 16896004)
- MED13L mRNA affects the susceptibility to [Paclitaxel co-treated with Fluorouracil co-treated with Doxorubicin co-treated with Cyclophosphamide] (PMID 16896004)
- MELK mRNA affects the susceptibility to [Paclitaxel co-treated with Fluorouracil co-treated with Doxorubicin co-treated with Cyclophosphamide] (PMID 16896004)
- METRN mRNA affects the susceptibility to [Paclitaxel co-treated with Fluorouracil co-treated with Doxorubicin co-treated with Cyclophosphamide] (PMID 16896004)
- MGMT protein results in decreased susceptibility to Cyclophosphamide (PMID 15741301)
- MLLT11 protein results in decreased susceptibility to Cyclophosphamide (PMID 31587870)
- MPC2 protein affects the susceptibility to Cyclophosphamide (PMID 16217747)
- MXI1 protein affects the susceptibility to Cyclophosphamide (PMID 16217747)
- MYH10 protein affects the susceptibility to Cyclophosphamide (PMID 16217747)
- [Doxorubicin co-treated with Cyclophosphamide] affects the expression of NAIP mRNA (PMID 16322899)
- NID1 protein affects the susceptibility to Cyclophosphamide (PMID 16217747)
- NKAIN1 mRNA affects the susceptibility to [Paclitaxel co-treated with Fluorouracil co-treated with Doxorubicin co-treated with Cyclophosphamide] (PMID 16896004)
- PAX5 protein affects the reaction [Cyclophosphamide results in decreased expression of NOTCH1 protein] (PMID 34658283)
- SGI-1027 promotes the reaction [Cyclophosphamide results in decreased expression of NOTCH1 protein] (PMID 34658283)
- Valproic Acid inhibits the reaction [Cyclophosphamide results in decreased expression of NOTCH1 protein] (PMID 34658283)
- Cyclophosphamide binds to and results in increased activity of NR1I2 protein (PMID 18839173)
- OPN3 protein affects the susceptibility to Cyclophosphamide (PMID 16217747)
- [Cladribine co-treated with Cyclophosphamide co-treated with Mitoxantrone] results in decreased expression of PARP1 protein (PMID 15582267)
- [Cladribine co-treated with Cyclophosphamide] results in decreased expression of PARP1 protein (PMID 15582267)
- Cyclophosphamide promotes the reaction [SGI-1027 results in increased expression of PAX5 protein] (PMID 34658283)
- SGI-1027 promotes the reaction [Cyclophosphamide results in decreased methylation of PAX5 gene] (PMID 34658283)
- SGI-1027 promotes the reaction [Cyclophosphamide results in increased expression of PAX5 protein] (PMID 34658283)
- [Doxorubicin co-treated with Cyclophosphamide] affects the expression of PLOD1 mRNA (PMID 16322899)
- [Doxorubicin co-treated with Cyclophosphamide] affects the expression of PLOD3 mRNA (PMID 16322899)
- PRSS3 protein affects the susceptibility to Cyclophosphamide (PMID 16217747)
- PTGS2 protein affects the susceptibility to Cyclophosphamide (PMID 16217747)
- RAMP1 mRNA affects the susceptibility to [Paclitaxel co-treated with Fluorouracil co-treated with Doxorubicin co-treated with Cyclophosphamide] (PMID 16896004)
- RPS6KA2 protein affects the susceptibility to Cyclophosphamide (PMID 16217747)
- RRM2 mRNA affects the susceptibility to [Paclitaxel co-treated with Fluorouracil co-treated with Doxorubicin co-treated with Cyclophosphamide] (PMID 16896004)
- S100P protein affects the susceptibility to Cyclophosphamide (PMID 16217747)
- SALL1 protein affects the susceptibility to Cyclophosphamide (PMID 16217747)
- SCUBE2 mRNA affects the susceptibility to [Paclitaxel co-treated with Fluorouracil co-treated with Doxorubicin co-treated with Cyclophosphamide] (PMID 16896004)
- SGCE protein affects the susceptibility to Cyclophosphamide (PMID 16217747)
- SOAT1 protein affects the susceptibility to Cyclophosphamide (PMID 16217747)
- SOD2 polymorphism affects the susceptibility to Cyclophosphamide (PMID 20309628)
- SPP1 protein affects the susceptibility to Cyclophosphamide (PMID 16217747)
- [Doxorubicin co-treated with Cyclophosphamide] affects the expression of SRM mRNA (PMID 16322899)
- [Doxorubicin co-treated with Cyclophosphamide] affects the expression of ST14 mRNA (PMID 16322899)
- [Doxorubicin co-treated with Cyclophosphamide] affects the expression of STK39 mRNA (PMID 16322899)
- THNSL2 mRNA affects the susceptibility to [Paclitaxel co-treated with Fluorouracil co-treated with Doxorubicin co-treated with Cyclophosphamide] (PMID 16896004)
- TMEFF1 protein affects the susceptibility to Cyclophosphamide (PMID 16217747)
- Cyclophosphamide inhibits the reaction [lipopolysaccharide, E coli O55-B5 results in increased secretion of TNF protein] (PMID 36416909)
- TOP2A protein affects the susceptibility to [Cyclophosphamide co-treated with Epirubicin co-treated with Fluorouracil] (PMID 18465341)
- TOP2A protein affects the susceptibility to [Fluorouracil co-treated with Epirubicin co-treated with Cyclophosphamide] (PMID 16682728)
- TP53 protein affects the susceptibility to Cyclophosphamide (PMID 15182437)
- TP53 protein promotes the reaction [Methotrexate results in increased susceptibility to Cyclophosphamide metabolite] (PMID 22010212)
- TPM1 protein affects the susceptibility to Cyclophosphamide (PMID 16217747)
- [Doxorubicin co-treated with Cyclophosphamide] results in increased expression of TYMP protein (PMID 15150550)
- [Epirubicin co-treated with Cyclophosphamide] results in increased expression of TYMP protein (PMID 15150550)
- ZIC1 protein affects the susceptibility to Cyclophosphamide (PMID 16217747)
- ZNF552 mRNA affects the susceptibility to [Paclitaxel co-treated with Fluorouracil co-treated with Doxorubicin co-treated with Cyclophosphamide] (PMID 16896004)

Effects on cell and tissue processes:
- cacalol promotes the reaction [Cyclophosphamide results in increased apoptotic process], in Breast, Cell Line, Tumor (PMID 20665104)
- [Cladribine co-treated with Cyclophosphamide co-treated with Mitoxantrone] results in increased apoptotic process, in Blood Cells (PMID 15582267)
- [Cladribine co-treated with Cyclophosphamide] results in increased apoptotic process, in Blood Cells (PMID 15582267)
- Cyclophosphamide promotes the reaction [NAc-Sar-Gly-Val-(d-allo-Ile)-Thr-Nva-Ile-Arg-ProNEt results in increased apoptotic process] (PMID 16166447)
- [Cyclophosphamide promotes the reaction [NAc-Sar-Gly-Val-(d-allo-Ile)-Thr-Nva-Ile-Arg-ProNEt results in increased apoptotic process]] which results in increased expression of FAS (PMID 16166447)
- [Cyclophosphamide promotes the reaction [NAc-Sar-Gly-Val-(d-allo-Ile)-Thr-Nva-Ile-Arg-ProNEt results in increased apoptotic process]] which results in increased expression of FASLG (PMID 16166447)
- Cyclophosphamide promotes the reaction [SGI-1027 results in increased apoptotic process], in Eye, Cell Line, Tumor (PMID 34658283)
- Cyclophosphamide results in increased apoptotic process, in Human Umbilical Vein Endothelial Cells (PMID 16166447)
- Cyclophosphamide results in increased apoptotic process, in Prostate, Cell Line, Tumor (PMID 16166447)
- Cyclophosphamide results in increased apoptotic process, in Lymphoid Tissue, Cell Line, Tumor (PMID 17898787)
- Cyclophosphamide results in increased apoptotic process, in Lymphoid Tissue, Tumor Cells, Cultured (PMID 17898787)
- Cyclophosphamide results in increased apoptotic process, in Breast, Cell Line, Tumor (PMID 20665104)
- Cyclophosphamide results in increased apoptotic process, in Eye, Cell Line, Tumor (PMID 34658283)
- [Cyclophosphamide results in increased apoptotic process] which results in increased expression of FAS, in Prostate, Cell Line, Tumor (PMID 16166447)
- [Cyclophosphamide results in increased cysteine-type peptidase activity] which results in increased apoptotic process, in Liver, Cell Line, Spheroids, Cellular (PMID 36941454)
- [MCL1 mutant form co-treated with Cyclophosphamide] results in increased apoptotic process (PMID 15217956)
- PAX5 protein affects the reaction [Cyclophosphamide results in increased apoptotic process], in Eye, Cell Line, Tumor (PMID 34658283)
- SGI-1027 promotes the reaction [Cyclophosphamide results in increased apoptotic process], in Eye, Cell Line, Tumor (PMID 34658283)
- Valproic Acid inhibits the reaction [Cyclophosphamide results in increased apoptotic process], in Eye, Cell Line, Tumor (PMID 34658283)
- Cyclophosphamide promotes the reaction [SGI-1027 results in decreased cell chemotaxis], in Eye, Cell Line, Tumor (PMID 34658283)
- Cyclophosphamide results in decreased cell chemotaxis, in Eye, Cell Line, Tumor (PMID 34658283)
- PAX5 protein affects the reaction [Cyclophosphamide results in decreased cell chemotaxis], in Eye, Cell Line, Tumor (PMID 34658283)
- SGI-1027 promotes the reaction [Cyclophosphamide results in decreased cell chemotaxis], in Eye, Cell Line, Tumor (PMID 34658283)
- Valproic Acid inhibits the reaction [Cyclophosphamide results in decreased cell chemotaxis], in Eye, Cell Line, Tumor (PMID 34658283)
- Cyclophosphamide results in decreased cell growth, in Eye, Cell Line, Tumor (PMID 34658283)
- Cyclophosphamide promotes the reaction [SGI-1027 results in decreased cell migration], in Eye, Cell Line, Tumor (PMID 34658283)
- Cyclophosphamide results in decreased cell migration, in Eye, Cell Line, Tumor (PMID 34658283)
- PAX5 protein affects the reaction [Cyclophosphamide results in decreased cell migration], in Eye, Cell Line, Tumor (PMID 34658283)
- SGI-1027 promotes the reaction [Cyclophosphamide results in decreased cell migration], in Eye, Cell Line, Tumor (PMID 34658283)
- Valproic Acid inhibits the reaction [Cyclophosphamide results in decreased cell migration], in Eye, Cell Line, Tumor (PMID 34658283)
- Cyclophosphamide results in decreased cell population proliferation, in Lymphoid Tissue, Cell Line, Tumor (PMID 17898787)
- Cyclophosphamide results in decreased cell population proliferation, in B-Lymphocytes, Cell Line, Tumor (PMID 31587870)
- Cyclophosphamide results in decreased cellular metabolic process, in Hep G2 Cells (PMID 31479713)
- Cyclophosphamide results in decreased cellular metabolic process, in Eye, Cell Line, Tumor (PMID 34658283)
- MLLT11 protein inhibits the reaction [Cyclophosphamide results in decreased cellular metabolic process], in B-Lymphocytes, Cell Line, Tumor (PMID 31587870)
- PAX5 protein affects the reaction [Cyclophosphamide results in decreased cellular metabolic process], in Eye, Cell Line, Tumor (PMID 34658283)
- SGI-1027 promotes the reaction [Cyclophosphamide results in decreased cellular metabolic process], in Eye, Cell Line, Tumor (PMID 34658283)
- Valproic Acid inhibits the reaction [Cyclophosphamide results in decreased cellular metabolic process], in Eye, Cell Line, Tumor (PMID 34658283)
- Cyclophosphamide results in increased cellular response to DNA damage stimulus, in Hepatocytes, Cell Line, Transformed, Spheroids, Cellular (PMID 34762139)
- Cyclophosphamide results in increased cysteine-type peptidase activity, in Liver, Cell Line, Spheroids, Cellular (PMID 36941454)
- [Cyclophosphamide results in increased negative regulation of mitotic cell cycle] which results in increased G2/M transition of mitotic cell cycle, in Lymphocytes, Cell Line (PMID 32087850)
- Cyclophosphamide results in decreased glutathione biosynthetic process, in Liver (PMID 26615121)
- Plant Extracts inhibits the reaction [Cyclophosphamide results in decreased glutathione biosynthetic process], in Liver (PMID 26615121)
- Polysaccharides inhibits the reaction [Cyclophosphamide results in decreased glutathione biosynthetic process], in Liver (PMID 26615121)
- Cyclophosphamide results in increased glutathione transferase activity, in Liver (PMID 26615121)
- Plant Extracts inhibits the reaction [Cyclophosphamide results in increased glutathione transferase activity], in Liver (PMID 26615121)
- Polysaccharides inhibits the reaction [Cyclophosphamide results in increased glutathione transferase activity], in Liver (PMID 26615121)
- Cyclophosphamide results in increased lipid catabolic process, in Liver (PMID 26615121)
- Plant Extracts inhibits the reaction [Cyclophosphamide results in increased lipid catabolic process], in Liver (PMID 26615121)
- Polysaccharides inhibits the reaction [Cyclophosphamide results in increased lipid catabolic process], in Liver (PMID 26615121)
- Silymarin inhibits the reaction [Cyclophosphamide results in increased lipid catabolic process], in Liver (PMID 26615121)
- Cyclophosphamide metabolite results in increased micronucleus organization, in Lymphocytes, Cell Line (PMID 32087850)
- Cyclophosphamide results in increased micronucleus organization, in Hepatocytes, Cell Line, Transformed, Spheroids, Cellular (PMID 34762139)
- Cyclophosphamide results in increased micronucleus organization, in Bone Marrow, Mesenchymal Stem Cells, Cells, Cultured (PMID 35568224)
- Cyclophosphamide results in increased negative regulation of ATP biosynthetic process, in Hep G2 Cells (PMID 30500380)
- CYP2C19 protein promotes the reaction [Cyclophosphamide results in increased negative regulation of ATP biosynthetic process], in Hep G2 Cells (PMID 30500380)
- CYP3A4 protein promotes the reaction [Cyclophosphamide results in increased negative regulation of ATP biosynthetic process], in Hep G2 Cells (PMID 30500380)
- Cyclophosphamide results in increased negative regulation of cell population proliferation, in Hep G2 Cells (PMID 30500380, 33811995)
- Cyclophosphamide results in increased negative regulation of cell population proliferation, in Jurkat Cells (PMID 32505695)
- Cyclophosphamide results in increased negative regulation of cell population proliferation, in Granulosa Cells, Cell Line, Tumor (PMID 32505695)
- Cyclophosphamide results in increased negative regulation of cell population proliferation, in Granulosa Cells, Cells, Cultured (PMID 32505695)
- Cyclophosphamide results in increased negative regulation of cell population proliferation, in Breast, MCF-7 Cells (PMID 10601799)
- CYP2C19 protein promotes the reaction [Cyclophosphamide results in increased negative regulation of cell population proliferation], in Hep G2 Cells (PMID 30500380)
- CYP3A4 protein promotes the reaction [Cyclophosphamide results in increased negative regulation of cell population proliferation], in Hep G2 Cells (PMID 30500380)
- Oxygen deficiency inhibits the reaction [Cyclophosphamide results in increased negative regulation of cell population proliferation], in Hep G2 Cells (PMID 33811995)
- yuehchukene promotes the reaction [Cyclophosphamide results in increased negative regulation of cell population proliferation], in Breast, MCF-7 Cells (PMID 10601799)
- 1-aminobenzotriazole inhibits the reaction [Cyclophosphamide results in increased negative regulation of cellular metabolic process], in Liver, Hepatocytes, Cells, Cultured (PMID 29445054)
- 1-aminobenzotriazole inhibits the reaction [Cyclophosphamide results in increased negative regulation of cellular metabolic process], in Hepatocytes, Cell Line, Tumor (PMID 29445054)
- Cyclophosphamide results in increased negative regulation of cellular metabolic process, in Liver, Hepatocytes, Cells, Cultured (PMID 29445054)
- Cyclophosphamide results in increased negative regulation of cellular metabolic process, in Hepatocytes, Cell Line, Tumor (PMID 29445054)
- Cyclophosphamide metabolite results in increased negative regulation of mitotic cell cycle, in Lymphocytes, Cell Line (PMID 32087850)
- Cyclophosphamide results in increased nuclear envelope budding, in Bone Marrow, Mesenchymal Stem Cells, Cells, Cultured (PMID 35568224)
- benzyloxycarbonyl-isoleucyl-glutamyl-threonyl-aspartic acid fluoromethyl ketone inhibits the reaction [Cyclophosphamide metabolite results in increased positive regulation of apoptotic process], in T-Lymphocytes, Cell Line, Tumor (PMID 22010212)
- benzyloxycarbonyl-isoleucyl-glutamyl-threonyl-aspartic acid fluoromethyl ketone inhibits the reaction [Cyclophosphamide metabolite results in increased positive regulation of apoptotic process], in B-Lymphocytes, Cell Line, Tumor (PMID 22010212)
- CASP8 protein promotes the reaction [Cyclophosphamide metabolite results in increased positive regulation of apoptotic process], in T-Lymphocytes, Cell Line, Tumor (PMID 22010212)
- CASP8 protein promotes the reaction [Cyclophosphamide metabolite results in increased positive regulation of apoptotic process], in B-Lymphocytes, Cell Line, Tumor (PMID 22010212)
- Cyclophosphamide metabolite results in increased positive regulation of apoptotic process, in T-Lymphocytes, Cell Line, Tumor (PMID 22010212)
- Cyclophosphamide metabolite results in increased positive regulation of apoptotic process, in B-Lymphocytes, Cell Line, Tumor (PMID 22010212)
- Cyclophosphamide results in increased positive regulation of apoptotic process, in Hep G2 Cells (PMID 30500380)
- CYP2C19 protein promotes the reaction [Cyclophosphamide results in increased positive regulation of apoptotic process], in Hep G2 Cells (PMID 30500380)
- CYP3A4 protein promotes the reaction [Cyclophosphamide results in increased positive regulation of apoptotic process], in Hep G2 Cells (PMID 30500380)
- Methotrexate promotes the reaction [Cyclophosphamide metabolite results in increased positive regulation of apoptotic process], in T-Lymphocytes, Cell Line, Tumor (PMID 22010212)
- TP53 protein promotes the reaction [Methotrexate promotes the reaction [Cyclophosphamide metabolite results in increased positive regulation of apoptotic process]], in T-Lymphocytes, Cell Line, Tumor (PMID 22010212)
- Cyclophosphamide results in increased positive regulation of cell death, in Hep G2 Cells (PMID 25860621)
- [Melphalan results in decreased response to antineoplastic agent] which results in decreased susceptibility to Cyclophosphamide, in Myeloid Progenitor Cells, Cell Line, Tumor (PMID 25351371)
- Cyclophosphamide results in increased signal transduction in response to DNA damage, in Hep G2 Cells (PMID 30500380)
- [Cyclophosphamide results in increased signal transduction in response to DNA damage] which results in increased expression of H2AX protein modified form, in Hep G2 Cells (PMID 30500380)
- CYP2C19 protein promotes the reaction [Cyclophosphamide results in increased signal transduction in response to DNA damage], in Hep G2 Cells (PMID 30500380)
- CYP2C19 protein promotes the reaction [[Cyclophosphamide results in increased signal transduction in response to DNA damage] which results in increased expression of H2AX protein modified form], in Hep G2 Cells (PMID 30500380)
- CYP3A4 protein promotes the reaction [Cyclophosphamide results in increased signal transduction in response to DNA damage], in Hep G2 Cells (PMID 30500380)
- CYP3A4 protein promotes the reaction [[Cyclophosphamide results in increased signal transduction in response to DNA damage] which results in increased expression of H2AX protein modified form], in Hep G2 Cells (PMID 30500380)
- Cyclophosphamide results in decreased spermatogenesis, in Semen (PMID 6788612)
- Cyclophosphamide results in decreased superoxide dismutase activity, in Liver (PMID 26615121)
- Plant Extracts inhibits the reaction [Cyclophosphamide results in decreased superoxide dismutase activity], in Liver (PMID 26615121)
- Polysaccharides inhibits the reaction [Cyclophosphamide results in decreased superoxide dismutase activity], in Liver (PMID 26615121)
